Benzo(a)pyrene (part 13 of 18)
Mus musculus, Comparative Toxicogenomics Database, MeSH D001564

- [Benzo(a)pyrene co-treated with sodium bichromate] results in decreased expression of GSTA1 mRNA (PMID 22613061)
- Benzo(a)pyrene promotes the reaction [JUND protein binds to GSTA1 gene] (PMID 11961136)
- Benzo(a)pyrene promotes the reaction [NFE2L2 protein binds to GSTA1 gene] (PMID 11961136)
- Benzo(a)pyrene promotes the reaction [NRF1 protein binds to GSTA1 gene] (PMID 11961136)
- [corannulene co-treated with Benzo(a)pyrene] results in increased expression of GSTA1 mRNA (PMID 32417428)
- [Benzo(a)pyrene co-treated with Copper] results in increased activity of GSTA2 protein (PMID 15297030)
- Benzo(a)pyrene results in increased expression of and results in increased activity of GSTA2 protein (PMID 30938511)
- Copper inhibits the reaction [Benzo(a)pyrene results in increased expression of GSTA2 mRNA] (PMID 15297030)
- Lead inhibits the reaction [Benzo(a)pyrene results in increased expression of GSTA2 mRNA] (PMID 15297030)
- Mercury inhibits the reaction [Benzo(a)pyrene results in increased activity of GSTA2 protein] (PMID 15297030)
- Mercury promotes the reaction [Benzo(a)pyrene results in increased expression of GSTA2 mRNA] (PMID 15297030)
- [chromium hexavalent ion co-treated with Benzo(a)pyrene] affects the expression of GSTA4 mRNA (PMID 25820237)
- [Potassium Dichromate co-treated with potassium chromate(VI)] inhibits the reaction [Benzo(a)pyrene results in increased expression of GSTA4 mRNA] (PMID 14625279)
- [lipopolysaccharide, E coli O55-B5 co-treated with Benzo(a)pyrene] affects the expression of GSTM1 mRNA (PMID 28987381)
- Benzo(a)pyrene results in increased expression of and results in increased activity of GSTM4 protein (PMID 30938511)
- [chromium hexavalent ion co-treated with Benzo(a)pyrene] affects the expression of GSTM5 mRNA (PMID 25820237)
- [arsenite co-treated with Benzo(a)pyrene] results in increased expression of GSTP1 mRNA (PMID 15894712)
- Benzo(a)pyrene results in increased expression of and results in increased activity of GSTP1 protein (PMID 30938511)
- [chromium hexavalent ion co-treated with Benzo(a)pyrene] affects the expression of GSTP1 mRNA (PMID 25820237)
- [lipopolysaccharide, E coli O55-B5 co-treated with Benzo(a)pyrene] affects the expression of GSTP1 mRNA (PMID 28987381)
- [Potassium Dichromate co-treated with potassium chromate(VI)] inhibits the reaction [Benzo(a)pyrene results in increased expression of GSTP1 mRNA] (PMID 14625279)
- [lipopolysaccharide, E coli O55-B5 co-treated with Benzo(a)pyrene] affects the expression of GSTT1 mRNA (PMID 28987381)
- [lipopolysaccharide, E coli O55-B5 co-treated with Benzo(a)pyrene] affects the expression of GUSB mRNA (PMID 28987381)
- [Lipopolysaccharides co-treated with Benzo(a)pyrene] affects the activity of GUSB protein (PMID 26438400)
- [Benzo(a)pyrene co-treated with benz(a)anthracene co-treated with benzo(b)fluoranthene co-treated with chrysene] results in increased expression of GVIN1 mRNA (PMID 27858113)
- [Benzo(a)pyrene co-treated with benz(a)anthracene co-treated with benzo(b)fluoranthene co-treated with chrysene] results in decreased expression of GZMA mRNA (PMID 27858113)
- [Benzo(a)pyrene co-treated with benz(a)anthracene co-treated with benzo(b)fluoranthene co-treated with chrysene] results in decreased expression of H13 mRNA (PMID 27858113)
- [Benzo(a)pyrene co-treated with benz(a)anthracene co-treated with benzo(b)fluoranthene co-treated with chrysene] results in increased expression of H1F2 mRNA (PMID 27858113)
- [arsenite co-treated with Benzo(a)pyrene] results in increased expression of H1F4 mRNA (PMID 15894712)
- [Benzo(a)pyrene co-treated with benz(a)anthracene co-treated with benzo(b)fluoranthene co-treated with chrysene] results in decreased expression of H1F4 mRNA (PMID 27858113)
- pinocembrin inhibits the reaction [Benzo(a)pyrene results in increased phosphorylation of H2AX protein] (PMID 33393179)
- [Benzo(a)pyrene co-treated with benz(a)anthracene co-treated with benzo(b)fluoranthene co-treated with chrysene] results in increased expression of H2BC14 mRNA (PMID 27858113)
- [Benzo(a)pyrene co-treated with benz(a)anthracene co-treated with benzo(b)fluoranthene co-treated with chrysene] results in decreased expression of H2-M2 mRNA (PMID 27858113)
- [Benzo(a)pyrene co-treated with benz(a)anthracene co-treated with benzo(b)fluoranthene co-treated with chrysene] results in increased expression of H2-OA mRNA (PMID 27858113)
- [Benzo(a)pyrene co-treated with benz(a)anthracene co-treated with benzo(b)fluoranthene co-treated with chrysene] results in increased expression of H2-OB mRNA (PMID 27858113)
- [Benzo(a)pyrene co-treated with benz(a)anthracene co-treated with benzo(b)fluoranthene co-treated with chrysene] results in increased expression of H2-Q10 mRNA (PMID 27858113)
- [Benzo(a)pyrene co-treated with benz(a)anthracene co-treated with benzo(b)fluoranthene co-treated with chrysene] results in increased expression of H3C15 mRNA (PMID 27858113)
- [Benzo(a)pyrene co-treated with benz(a)anthracene co-treated with benzo(b)fluoranthene co-treated with chrysene] results in decreased expression of H4C3 mRNA (PMID 27858113)
- Capsaicin inhibits the reaction [Benzo(a)pyrene results in decreased activity of H6PD protein] (PMID 18338764)
- [arsenite co-treated with Benzo(a)pyrene] results in decreased expression of HAS2 mRNA (PMID 15894712)
- [Benzo(a)pyrene co-treated with benz(a)anthracene co-treated with benzo(b)fluoranthene co-treated with chrysene] results in decreased expression of HC mRNA (PMID 27858113)
- [arsenite co-treated with Benzo(a)pyrene] results in decreased expression of HDAC2 mRNA (PMID 15894712)
- [Benzo(a)pyrene co-treated with benz(a)anthracene co-treated with benzo(b)fluoranthene co-treated with chrysene] results in decreased expression of HEATR1 mRNA (PMID 27858113)
- [corannulene co-treated with Benzo(a)pyrene] results in increased expression of HHIP mRNA (PMID 32417428)
- [Benzo(a)pyrene co-treated with benz(a)anthracene co-treated with benzo(b)fluoranthene co-treated with chrysene] results in increased expression of HIC1 mRNA (PMID 27858113)
- [Benzo(a)pyrene co-treated with benz(a)anthracene co-treated with benzo(b)fluoranthene co-treated with chrysene] results in decreased expression of HILPDA mRNA (PMID 27858113)
- [Benzo(a)pyrene co-treated with benz(a)anthracene co-treated with benzo(b)fluoranthene co-treated with chrysene] results in increased expression of HLF mRNA (PMID 27858113)
- [Benzo(a)pyrene co-treated with benz(a)anthracene co-treated with benzo(b)fluoranthene co-treated with chrysene] results in decreased expression of HMCN1 mRNA (PMID 27858113)
- [Benzo(a)pyrene co-treated with benz(a)anthracene co-treated with benzo(b)fluoranthene co-treated with chrysene] results in decreased expression of HMGB1 mRNA (PMID 27858113)
- [Benzo(a)pyrene co-treated with benz(a)anthracene co-treated with benzo(b)fluoranthene co-treated with chrysene] results in decreased expression of HMGB1-PS7 mRNA (PMID 27858113)
- [Benzo(a)pyrene co-treated with benz(a)anthracene co-treated with benzo(b)fluoranthene co-treated with chrysene] results in decreased expression of HMGN5 mRNA (PMID 27858113)
- [arsenite co-treated with Benzo(a)pyrene] results in increased expression of HMOX1 mRNA (PMID 15894712)
- [Benzo(a)pyrene co-treated with Copper] results in increased expression of HMOX1 mRNA (PMID 15297030)
- [Benzo(a)pyrene co-treated with Lead] results in increased expression of HMOX1 mRNA (PMID 15297030)
- [Benzo(a)pyrene co-treated with Mercury] results in increased expression of HMOX1 mRNA (PMID 15297030)
- [chromium hexavalent ion co-treated with Benzo(a)pyrene] affects the expression of HMOX1 mRNA (PMID 25820237)
- [Benzo(a)pyrene co-treated with benz(a)anthracene co-treated with benzo(b)fluoranthene co-treated with chrysene] results in decreased expression of HNRNPF mRNA (PMID 27858113)
- 3-methyladenine inhibits the reaction [Benzo(a)pyrene results in decreased expression of HOXA10 mRNA] (PMID 39454710)
- 3-methyladenine inhibits the reaction [Benzo(a)pyrene results in decreased expression of HOXA10 protein] (PMID 39454710)
- Chloroquine inhibits the reaction [Benzo(a)pyrene results in decreased expression of HOXA10 mRNA] (PMID 39454710)
- Chloroquine inhibits the reaction [Benzo(a)pyrene results in decreased expression of HOXA10 protein] (PMID 39454710)
- POLB protein promotes the reaction [Benzo(a)pyrene results in increased mutagenesis of HPRT1 gene] (PMID 23652152)
- [Benzo(a)pyrene co-treated with benz(a)anthracene co-treated with benzo(b)fluoranthene co-treated with chrysene] results in increased expression of HPS1 mRNA (PMID 27858113)
- [Benzo(a)pyrene co-treated with Tetradecanoylphorbol Acetate] affects the mutagenesis of HRAS gene (PMID 11765016)
- [chromium hexavalent ion co-treated with Benzo(a)pyrene] affects the expression of HRAS mRNA (PMID 25820237)
- epicatechin gallate inhibits the reaction [Benzo(a)pyrene results in increased expression of HRAS mRNA] (PMID 18656336)
- epicatechin gallate inhibits the reaction [Benzo(a)pyrene results in increased expression of HRAS protein] (PMID 18656336)
- epigallocatechin gallate inhibits the reaction [Benzo(a)pyrene results in increased expression of HRAS mRNA] (PMID 18656336)
- epigallocatechin gallate inhibits the reaction [Benzo(a)pyrene results in increased expression of HRAS protein] (PMID 18656336)
- theaflavin inhibits the reaction [Benzo(a)pyrene results in increased expression of HRAS mRNA] (PMID 18656336)
- theaflavin inhibits the reaction [Benzo(a)pyrene results in increased expression of HRAS protein] (PMID 18656336)
- [arsenite co-treated with Benzo(a)pyrene] results in decreased expression of HS6ST2 mRNA (PMID 15894712)
- [arsenite co-treated with Benzo(a)pyrene] results in increased expression of HSPA1A mRNA (PMID 15894712)
- [Benzo(a)pyrene co-treated with benz(a)anthracene co-treated with benzo(b)fluoranthene co-treated with chrysene] results in decreased expression of HSPA1A mRNA (PMID 27858113)
- [Benzo(a)pyrene co-treated with Dextran Sulfate] results in decreased expression of HSPA1A mRNA (PMID 26271895)
- [arsenite co-treated with Benzo(a)pyrene] results in increased expression of HSPA1B mRNA (PMID 15894712)
- [Benzo(a)pyrene co-treated with Dextran Sulfate] results in decreased expression of HSPA1B mRNA (PMID 26271895)
- [arsenite co-treated with Benzo(a)pyrene] results in increased expression of HSPA4L mRNA (PMID 15894712)
- [Potassium Dichromate co-treated with potassium chromate(VI)] inhibits the reaction [Benzo(a)pyrene results in increased expression of HSPA4L mRNA] (PMID 14625279)
- [arsenite co-treated with Benzo(a)pyrene] results in increased expression of HSPB1 mRNA (PMID 15894712)
- [Benzo(a)pyrene co-treated with benz(a)anthracene co-treated with benzo(b)fluoranthene co-treated with chrysene] results in increased expression of HTATIP2 mRNA (PMID 27858113)
- [Benzo(a)pyrene co-treated with benz(a)anthracene co-treated with benzo(b)fluoranthene co-treated with chrysene] results in decreased expression of HTATSF1 mRNA (PMID 27858113)
- [Benzo(a)pyrene co-treated with benz(a)anthracene co-treated with benzo(b)fluoranthene co-treated with chrysene] results in increased expression of HUNK mRNA (PMID 27858113)
- [Benzo(a)pyrene co-treated with benz(a)anthracene co-treated with benzo(b)fluoranthene co-treated with chrysene] results in increased expression of ICA1 mRNA (PMID 27858113)
- [Benzo(a)pyrene co-treated with benz(a)anthracene co-treated with benzo(b)fluoranthene co-treated with chrysene] results in increased expression of ID1 mRNA (PMID 27858113)
- [arsenite co-treated with Benzo(a)pyrene] results in increased expression of IER3 mRNA (PMID 15894712)
- [Benzo(a)pyrene co-treated with benz(a)anthracene co-treated with benzo(b)fluoranthene co-treated with chrysene] results in increased expression of IER5 mRNA (PMID 27858113)
- [Benzo(a)pyrene co-treated with Dextran Sulfate] results in increased expression of IFITM3 mRNA (PMID 26271895)
- [Benzo(a)pyrene co-treated with Dextran Sulfate] results in increased expression of IFITM3 protein (PMID 26271895)
- [Benzo(a)pyrene co-treated with benz(a)anthracene co-treated with benzo(b)fluoranthene co-treated with chrysene] results in increased expression of IFITM6 mRNA (PMID 27858113)
- [arsenite co-treated with Benzo(a)pyrene] results in decreased expression of IGF1 mRNA (PMID 15894712)
- [Benzo(a)pyrene co-treated with benz(a)anthracene co-treated with benzo(b)fluoranthene co-treated with chrysene] results in increased expression of IGHM mRNA (PMID 27858113)
- [Benzo(a)pyrene co-treated with benz(a)anthracene co-treated with benzo(b)fluoranthene co-treated with chrysene] results in increased expression of IGKV3-4 mRNA (PMID 27858113)
- [Benzo(a)pyrene co-treated with benz(a)anthracene co-treated with benzo(b)fluoranthene co-treated with chrysene] results in decreased expression of IGSF3 mRNA (PMID 27858113)
- [Benzo(a)pyrene co-treated with benz(a)anthracene co-treated with benzo(b)fluoranthene co-treated with chrysene] results in decreased expression of IKZF4 mRNA (PMID 27858113)
- [Benzo(a)pyrene co-treated with Lipopolysaccharides] results in increased expression of IL10 mRNA (PMID 17275222)
- Benzo(a)pyrene inhibits the reaction [Dietary Fats results in decreased expression of IL10 mRNA] (PMID 20412841)
- [Dietary Fats co-treated with Benzo(a)pyrene] results in increased expression of IL10 protein (PMID 20412841)
- Resveratrol inhibits the reaction [Benzo(a)pyrene results in increased expression of IL12A mRNA] (PMID 30165701)
- [Benzo(a)pyrene co-treated with Lipopolysaccharides] results in increased expression of IL12B mRNA (PMID 17275222)
- [Ovalbumin co-treated with Benzo(a)pyrene] results in increased secretion of IL13 protein (PMID 37267060)
- Benzo(a)pyrene inhibits the reaction [Dextran Sulfate results in increased expression of IL17A mRNA] (PMID 34998820)
- Acetylcysteine inhibits the reaction [Benzo(a)pyrene results in increased secretion of IL18 protein] (PMID 35777681)
- necrostatin-1 inhibits the reaction [Benzo(a)pyrene results in increased secretion of IL18 protein] (PMID 35777681)
- pyrazolanthrone inhibits the reaction [Benzo(a)pyrene results in increased secretion of IL18 protein] (PMID 35777681)
- [Benzo(a)pyrene co-treated with benz(a)anthracene co-treated with benzo(b)fluoranthene co-treated with chrysene] results in decreased expression of IL18R1 mRNA (PMID 27858113)
- baicalein inhibits the reaction [Benzo(a)pyrene results in increased expression of IL1B protein] (PMID 22369883)
- Benzo(a)pyrene inhibits the reaction [Dextran Sulfate results in increased expression of IL1B mRNA] (PMID 34998820)
- Benzo(a)pyrene promotes the reaction [Dietary Fats results in increased expression of IL1B mRNA] (PMID 20412841)
- gingerol inhibits the reaction [Benzo(a)pyrene results in increased expression of IL1B protein] (PMID 31004597)
- limonin inhibits the reaction [Benzo(a)pyrene results in increased activity of IL1B protein] (PMID 31702096)
- [Lipopolysaccharides co-treated with Benzo(a)pyrene] results in increased expression of IL1B mRNA (PMID 22466549)
- Resveratrol inhibits the reaction [Benzo(a)pyrene results in increased expression of IL1B mRNA] (PMID 30165701)
- [arsenite co-treated with Benzo(a)pyrene] results in decreased expression of IL1RAP mRNA (PMID 15894712)
- Benzo(a)pyrene inhibits the reaction [Dextran Sulfate results in increased expression of IL22 mRNA] (PMID 34998820)
- [Ovalbumin co-treated with Benzo(a)pyrene] results in increased secretion of IL4 protein (PMID 37267060)
- [Ovalbumin co-treated with Benzo(a)pyrene] results in increased secretion of IL5 protein (PMID 37267060)
- Benzo(a)pyrene inhibits the reaction [Dextran Sulfate results in increased expression of IL6 mRNA] (PMID 34998820)
- Benzo(a)pyrene inhibits the reaction [Dextran Sulfate results in increased expression of IL6 protein] (PMID 34998820)
- [chromium hexavalent ion co-treated with Benzo(a)pyrene] affects the expression of IL6 mRNA (PMID 25820237)
- Diosmin inhibits the reaction [Benzo(a)pyrene results in increased expression of IL6 protein] (PMID 32061149)
- Resveratrol inhibits the reaction [Benzo(a)pyrene results in increased expression of IL6 mRNA] (PMID 30165701)
- [Benzo(a)pyrene co-treated with benz(a)anthracene co-treated with benzo(b)fluoranthene co-treated with chrysene] results in decreased expression of ILF2 mRNA (PMID 27858113)
- [Benzo(a)pyrene co-treated with benz(a)anthracene co-treated with benzo(b)fluoranthene co-treated with chrysene] results in decreased expression of ILRUN mRNA (PMID 27858113)
- [arsenite co-treated with Benzo(a)pyrene] results in decreased expression of INHBA mRNA (PMID 15894712)
- [arsenite co-treated with Benzo(a)pyrene] results in decreased expression of INHBB mRNA (PMID 15894712)
- [Benzo(a)pyrene co-treated with benz(a)anthracene co-treated with benzo(b)fluoranthene co-treated with chrysene] results in increased expression of INKA2 mRNA (PMID 27858113)
- [Benzo(a)pyrene co-treated with benz(a)anthracene co-treated with benzo(b)fluoranthene co-treated with chrysene] results in decreased expression of INO80B mRNA (PMID 27858113)
- [arsenite co-treated with Benzo(a)pyrene] results in increased expression of INSR mRNA (PMID 15894712)
- [Benzo(a)pyrene co-treated with benz(a)anthracene co-treated with benzo(b)fluoranthene co-treated with chrysene] results in increased expression of IRAG2 mRNA (PMID 27858113)
- [Benzo(a)pyrene co-treated with benz(a)anthracene co-treated with benzo(b)fluoranthene co-treated with chrysene] results in decreased expression of IRF2BPL mRNA (PMID 27858113)
- [Benzo(a)pyrene co-treated with benz(a)anthracene co-treated with benzo(b)fluoranthene co-treated with chrysene] results in decreased expression of ITGA1 mRNA (PMID 27858113)
- [Benzo(a)pyrene co-treated with benz(a)anthracene co-treated with benzo(b)fluoranthene co-treated with chrysene] results in decreased expression of ITGA7 mRNA (PMID 27858113)
- [Benzo(a)pyrene co-treated with benz(a)anthracene co-treated with benzo(b)fluoranthene co-treated with chrysene] results in increased expression of KANK4 mRNA (PMID 27858113)
- [Benzo(a)pyrene co-treated with benz(a)anthracene co-treated with benzo(b)fluoranthene co-treated with chrysene] results in increased expression of KCNE3 mRNA (PMID 27858113)
- [Benzo(a)pyrene co-treated with benz(a)anthracene co-treated with benzo(b)fluoranthene co-treated with chrysene] results in decreased expression of KIF26B mRNA (PMID 27858113)
- [Benzo(a)pyrene co-treated with benz(a)anthracene co-treated with benzo(b)fluoranthene co-treated with chrysene] results in decreased expression of KITL mRNA (PMID 27858113)
- [arsenite co-treated with Benzo(a)pyrene] results in decreased expression of KLF2 mRNA (PMID 15894712)
- [sodium arsenite co-treated with Benzo(a)pyrene] results in increased expression of KLF4 protein (PMID 37972769)
- [Benzo(a)pyrene co-treated with benz(a)anthracene co-treated with benzo(b)fluoranthene co-treated with chrysene] results in increased expression of KLHL5 mRNA (PMID 27858113)
- [Benzo(a)pyrene co-treated with benz(a)anthracene co-treated with benzo(b)fluoranthene co-treated with chrysene] results in increased expression of KLHL6 mRNA (PMID 27858113)
- [Benzo(a)pyrene co-treated with benz(a)anthracene co-treated with benzo(b)fluoranthene co-treated with chrysene] results in decreased expression of KLK1B27 mRNA (PMID 27858113)
- [Benzo(a)pyrene co-treated with benz(a)anthracene co-treated with benzo(b)fluoranthene co-treated with chrysene] results in decreased expression of KLRA1 mRNA (PMID 27858113)
- [Benzo(a)pyrene co-treated with benz(a)anthracene co-treated with benzo(b)fluoranthene co-treated with chrysene] results in decreased expression of KLRA15 mRNA (PMID 27858113)
- [Benzo(a)pyrene co-treated with benz(a)anthracene co-treated with benzo(b)fluoranthene co-treated with chrysene] results in decreased expression of KLRA16 mRNA (PMID 27858113)
- [Benzo(a)pyrene co-treated with benz(a)anthracene co-treated with benzo(b)fluoranthene co-treated with chrysene] results in decreased expression of KLRA22 mRNA (PMID 27858113)
- [Benzo(a)pyrene co-treated with benz(a)anthracene co-treated with benzo(b)fluoranthene co-treated with chrysene] results in decreased expression of KLRA4 mRNA (PMID 27858113)
- [Benzo(a)pyrene co-treated with benz(a)anthracene co-treated with benzo(b)fluoranthene co-treated with chrysene] results in decreased expression of KLRA8 mRNA (PMID 27858113)
- [Benzo(a)pyrene co-treated with benz(a)anthracene co-treated with benzo(b)fluoranthene co-treated with chrysene] results in decreased expression of KMT2D mRNA (PMID 27858113)
- [Benzo(a)pyrene co-treated with benz(a)anthracene co-treated with benzo(b)fluoranthene co-treated with chrysene] results in decreased expression of KMT5B mRNA (PMID 27858113)
- [Benzo(a)pyrene co-treated with benz(a)anthracene co-treated with benzo(b)fluoranthene co-treated with chrysene] results in increased expression of KRT15 mRNA (PMID 27858113)
- [Benzo(a)pyrene co-treated with benz(a)anthracene co-treated with benzo(b)fluoranthene co-treated with chrysene] results in decreased expression of KRTAP19-4 mRNA (PMID 27858113)
- [Benzo(a)pyrene co-treated with benz(a)anthracene co-treated with benzo(b)fluoranthene co-treated with chrysene] results in increased expression of LAMA1 mRNA (PMID 27858113)
- [Benzo(a)pyrene co-treated with benz(a)anthracene co-treated with benzo(b)fluoranthene co-treated with chrysene] results in decreased expression of LASP1 mRNA (PMID 27858113)
- [corannulene co-treated with Benzo(a)pyrene] results in decreased expression of LCN2 mRNA (PMID 32417428)
- [Benzo(a)pyrene co-treated with benz(a)anthracene co-treated with benzo(b)fluoranthene co-treated with chrysene] results in decreased expression of LCORL mRNA (PMID 27858113)
- [Benzo(a)pyrene co-treated with benz(a)anthracene co-treated with benzo(b)fluoranthene co-treated with chrysene] results in increased expression of LEFTY1 mRNA (PMID 27858113)
- [Benzo(a)pyrene co-treated with benz(a)anthracene co-treated with benzo(b)fluoranthene co-treated with chrysene] results in increased expression of LEPR mRNA (PMID 27858113)
- [Tetradecanoylphorbol Acetate co-treated with Benzo(a)pyrene co-treated with Particulate Matter] results in increased expression of LGALS8 mRNA (PMID 18353537)
- [Tetradecanoylphorbol Acetate co-treated with Benzo(a)pyrene co-treated with Vehicle Emissions] results in increased expression of LGALS8 mRNA (PMID 18353537)
- [Benzo(a)pyrene co-treated with benz(a)anthracene co-treated with benzo(b)fluoranthene co-treated with chrysene] results in decreased expression of LHFPL3 mRNA (PMID 27858113)
- [Benzo(a)pyrene co-treated with benz(a)anthracene co-treated with benzo(b)fluoranthene co-treated with chrysene] results in increased expression of LPIN1 mRNA (PMID 27858113)
- [Benzo(a)pyrene co-treated with benz(a)anthracene co-treated with benzo(b)fluoranthene co-treated with chrysene] results in increased expression of LRRC75B mRNA (PMID 27858113)
- [Benzo(a)pyrene co-treated with benz(a)anthracene co-treated with benzo(b)fluoranthene co-treated with chrysene] results in decreased expression of LRRK1 mRNA (PMID 27858113)
- [corannulene co-treated with Benzo(a)pyrene] results in increased expression of LRTM1 mRNA (PMID 32417428)
- [Benzo(a)pyrene co-treated with benz(a)anthracene co-treated with benzo(b)fluoranthene co-treated with chrysene] results in increased expression of LRTM2 mRNA (PMID 27858113)
- [Benzo(a)pyrene co-treated with benz(a)anthracene co-treated with benzo(b)fluoranthene co-treated with chrysene] results in increased expression of LST1 mRNA (PMID 27858113)
- [Benzo(a)pyrene co-treated with benz(a)anthracene co-treated with benzo(b)fluoranthene co-treated with chrysene] results in increased expression of LTC4S mRNA (PMID 27858113)
- [Benzo(a)pyrene co-treated with benz(a)anthracene co-treated with benzo(b)fluoranthene co-treated with chrysene] results in decreased expression of LUM mRNA (PMID 27858113)
- [Benzo(a)pyrene co-treated with benz(a)anthracene co-treated with benzo(b)fluoranthene co-treated with chrysene] results in increased expression of LY6A mRNA (PMID 27858113)
- [Benzo(a)pyrene co-treated with benz(a)anthracene co-treated with benzo(b)fluoranthene co-treated with chrysene] results in increased expression of LY6G mRNA (PMID 27858113)
- [Benzo(a)pyrene co-treated with benz(a)anthracene co-treated with benzo(b)fluoranthene co-treated with chrysene] results in increased expression of LYVE1 mRNA (PMID 27858113)
- [Benzo(a)pyrene co-treated with benz(a)anthracene co-treated with benzo(b)fluoranthene co-treated with chrysene] results in decreased expression of LZTS3 mRNA (PMID 27858113)
- [arsenite co-treated with Benzo(a)pyrene] results in increased expression of MAFF mRNA (PMID 15894712)
- [Benzo(a)pyrene co-treated with benz(a)anthracene co-treated with benzo(b)fluoranthene co-treated with chrysene] results in decreased expression of MAGI3 mRNA (PMID 27858113)
- [Benzo(a)pyrene co-treated with benz(a)anthracene co-treated with benzo(b)fluoranthene co-treated with chrysene] results in decreased expression of MAGT1 mRNA (PMID 27858113)
- [Benzo(a)pyrene co-treated with benz(a)anthracene co-treated with benzo(b)fluoranthene co-treated with chrysene] results in increased expression of MAOA mRNA (PMID 27858113)
- [Benzo(a)pyrene co-treated with benz(a)anthracene co-treated with benzo(b)fluoranthene co-treated with chrysene] results in increased expression of MAP4K4 mRNA (PMID 27858113)
- Acetylcysteine inhibits the reaction [Benzo(a)pyrene results in increased phosphorylation of MAPK1 protein] (PMID 25724548)
- Benzo(a)pyrene results in increased phosphorylation of and results in increased activity of MAPK1 protein (PMID 12213569)
- Chlordan promotes the reaction [Benzo(a)pyrene results in increased phosphorylation of MAPK1 protein] (PMID 19874837)
- Curcumin inhibits the reaction [Benzo(a)pyrene results in increased phosphorylation of MAPK1 protein] (PMID 18321868)
- pinocembrin inhibits the reaction [Benzo(a)pyrene results in increased phosphorylation of MAPK1 protein] (PMID 33393179)
- [[sodium arsenite results in increased abundance of Arsenic] which co-treated with Benzo(a)pyrene] results in increased phosphorylation of MAPK1 protein (PMID 32062438)
- Acetylcysteine inhibits the reaction [Benzo(a)pyrene results in increased phosphorylation of MAPK3 protein] (PMID 25724548)
- Benzo(a)pyrene results in increased phosphorylation of and results in increased activity of MAPK3 protein (PMID 12213569)
- Chlordan promotes the reaction [Benzo(a)pyrene results in increased phosphorylation of MAPK3 protein] (PMID 19874837)
- Curcumin inhibits the reaction [Benzo(a)pyrene results in increased phosphorylation of MAPK3 protein] (PMID 18321868)
- pinocembrin inhibits the reaction [Benzo(a)pyrene results in increased phosphorylation of MAPK3 protein] (PMID 33393179)
- [[sodium arsenite results in increased abundance of Arsenic] which co-treated with Benzo(a)pyrene] results in increased phosphorylation of MAPK3 protein (PMID 32062438)
- Curcumin inhibits the reaction [Benzo(a)pyrene results in increased phosphorylation of MAPK8 protein] (PMID 18321868)
- necrostatin-1 inhibits the reaction [Benzo(a)pyrene results in increased phosphorylation of MAPK8 protein] (PMID 35777681)
- Curcumin inhibits the reaction [Benzo(a)pyrene results in increased phosphorylation of MAPK9 protein] (PMID 18321868)
- benzyloxycarbonylleucyl-leucyl-leucine aldehyde inhibits the reaction [Benzo(a)pyrene results in increased degradation of MAPKAPK2 protein] (PMID 35427736)
- [Benzo(a)pyrene co-treated with benz(a)anthracene co-treated with benzo(b)fluoranthene co-treated with chrysene] results in increased expression of MARCO mRNA (PMID 27858113)
- [Benzo(a)pyrene co-treated with benz(a)anthracene co-treated with benzo(b)fluoranthene co-treated with chrysene] results in decreased expression of MARVELD3 mRNA (PMID 27858113)
- [Benzo(a)pyrene co-treated with benz(a)anthracene co-treated with benzo(b)fluoranthene co-treated with chrysene] results in increased expression of MAT1A mRNA (PMID 27858113)
- [Benzo(a)pyrene co-treated with benz(a)anthracene co-treated with benzo(b)fluoranthene co-treated with chrysene] results in increased expression of MBOAT2 mRNA (PMID 27858113)
- [Benzo(a)pyrene co-treated with benz(a)anthracene co-treated with benzo(b)fluoranthene co-treated with chrysene] results in increased expression of MCAM mRNA (PMID 27858113)
- [[sodium arsenite results in increased abundance of Arsenic] which co-treated with Benzo(a)pyrene] results in increased expression of MCL1 protein (PMID 32802178)
- [Benzo(a)pyrene co-treated with benz(a)anthracene co-treated with benzo(b)fluoranthene co-treated with chrysene] results in increased expression of MDM2 mRNA (PMID 27858113)
